PROTAC 23 [PMID: 38321747]
Type: synthetic organic

Targets:
- Bruton tyrosine kinase [BTK] (inhibitor, inhibition; pKi 6.8; human; PMID 38321747)
- Bruton tyrosine kinase [BTK] (inhibitor, inhibition; pIC50 6.5; human; PMID 38321747)